naringenin glycoside biosynthesis (MetaCyc pathway)

4 reactions in ModelSEED biochemistry, ordered through shared intermediates.

1. UDP-glucose + Naringenin => UDP + H+ + Prunin
  UDPglucose:flavanone 7-O-beta-D-glucosyltransferase, rxn02074; EC 2.4.1.185; dG'0 -18.3 +/- 0.5 kcal/mol (eQuilibrator)
2. UDP-L-rhamnose + Prunin <=> UDP + H+ + Naringin
  UDP-L-rhamnose:flavanone-7-O-glucoside 2''-O-alpha-L-rhamnosyltransferase, rxn04635; EC 2.4.1.236; dG'0 -2.1 +/- 0.5 kcal/mol (eQuilibrator)
3. Naringenin + UDP-GLUCOSE => UDP + H+ + Prunin
  RXN-5381.c, rxn24069; EC 2.4.1.185; dG'0 -19.0 +/- 0.4 kcal/mol (eQuilibrator)
4. UDP-L-rhamnose + Prunin <=> UDP + H+ + Narirutin
  RXN-7732.c, rxn24413; EC 2.4.1.-; dG'0 -3.6 +/- 0.5 kcal/mol (eQuilibrator)

Classes: Flavanone Biosynthesis; Flavonoid Biosynthesis; Phenylpropanoid Derivative Biosynthesis; Secondary Metabolite Biosynthesis